Reaction catalysed:
- [(1->4)-alpha-D-galacturonosyl](n) + UDP-alpha-D-galacturonate = [(1->4)-alpha-D-galacturonosyl](n+1) + UDP + H(+)
Rhea reactions: [(1->4)-alpha-D-galacturonosyl](n) + UDP-alpha-D-galacturonate = [(1->4)-alpha-D-galacturonosyl](n+1) + UDP + H(+) (RHEA:13573)
Pathways recorded on its proteins:
- Glycan metabolism; pectin biosynthesis (2)

Swiss-Prot proteins (2 in 1 organisms):
- Arabidopsis thaliana (Mouse-ear cress): GAUT1 (Q9LE59), GAUT11 (Q949Q1)

This is EC 2.4.1.43, polygalacturonate 4-alpha-galacturonosyltransferase.
Class: Transferases (EC 2.-.-.-) > Glycosyltransferases (EC 2.4.-.-) > Hexosyltransferases (EC 2.4.1.-)
